Regulog: Purine - Lactobacillaceae
Species: Lactobacillaceae
Database: RegPrecise 3
Biological process: Purine metabolism
Effector: Adenine; Guanine
Regulator family: RF00167
Regulator type: RNA regulatory element
Genomes: Leuconostoc mesenteroides subsp. mesenteroides ATCC 8293 (2 genes); Oenococcus oeni PSU-1 (3 genes); Lactobacillus plantarum WCFS1 (2 genes); Lactobacillus johnsonii NCC 533 (3 genes); Lactobacillus acidophilus NCFM (4 genes); Pediococcus pentosaceus ATCC 25745 (1 genes); Lactobacillus delbrueckii subsp. bulgaricus ATCC BAA-365 (2 genes); Lactobacillus fermentum IFO 3956 (1 genes); Lactobacillus salivarius subsp. salivarius UCC118 (2 genes); Lactobacillus brevis ATCC 367 (1 genes); Lactobacillus helveticus DPC 4571 (3 genes); Lactobacillus reuteri JCM 1112 (1 genes)

Regulated gene orthologs, most conserved first:
- pbuX (Xanthine/uracil permease): 11 of 12 genomes (OEOE_0536, lp_2710, LJ0226, LBA0239, PEPE_1835, LBUL_0249, LAF_1694, LSL_1308, LVIS_1838, lhv_0252, LAR_1713)
- xpt (Xanthine phosphoribosyltransferase (EC 2.4.2.22)): 6 of 12 genomes (OEOE_0537, LJ0227, LBA0240, LBUL_0250, LSL_1309, lhv_0253)
- pbuO (Xanthine/uracil/thiamine/ascorbate permease family protein): 4 of 12 genomes (LEUM_0414, LJ1830, LBA1959, lhv_2093)
- guaB (Inosine-5'-monophosphate dehydrogenase (EC 1.1.1.205)): 2 of 12 genomes (LEUM_0645, OEOE_1127)
- adeC (Adenine deaminase): 1 of 12 genomes (lp_3334)
